Curated chemical-gene interactions, Comparative Toxicogenomics Database
Organism: Rattus norvegicus

Effects on cell and tissue processes:
- the compound results in decreased cell differentiation, in Skull, Cells, Cultured (PMID 8419147)

Compound: 1,24,25-trihydroxyvitamin D3 (MeSH C013721)
